Pathway: selenocysteinyl-tRNA(Sec) biosynthesis
Organism: Trichormus variabilis (strain ATCC 29413 / PCC 7937) (Anabaena variabilis)

Class: Aminoacyl-tRNA biosynthesis

Sub-pathway: L-seryl-tRNA(Sec) from L-serine and tRNA(Sec)
Step 1 of 1: Serine--tRNA ligase, gene serS (Ava_1724), UniProt Q3MCE0, EC 6.1.1.11
  tRNA(Ser) + L-serine + ATP = L-seryl-tRNA(Ser) + AMP + diphosphate + H(+) [RHEA:12292]
  tRNA(Sec) + L-serine + ATP = L-seryl-tRNA(Sec) + AMP + diphosphate + H(+) [RHEA:42580]
  Location: Cytoplasm
  Function: Catalyzes the attachment of serine to tRNA(Ser). Is also able to aminoacylate tRNA(Sec) with serine, to form the misacylated tRNA L-seryl-tRNA(Sec), which will be further converted into selenocysteinyl-tRNA(Sec).
  Evidence for the pathway: by sequence model
